Regulon: DvMF_1994 regulon
Species: Desulfovibrio vulgaris str. Miyazaki F
Database: RegPrecise 3
Biological process: Carbohydrate metabolism
Regulator family: GntR/Others
Regulator locus tag: DvMF_1994
Regulog: DvMF_1994 - Desulfovibrionales
Regulator type: Transcription factor
Size: 5 genes in 3 operons
Method: comparative genomics reconstruction; positions are relative to the first gene's start codon

Regulated operons:
Operon DvMF_2004-DvMF_2005
  Site: GTCTTGCATAAGACATCATAC at -56 (score 6.3)
  DvMF_2004: D-galactarate dehydratase/altronate hydrolase-like protein
  DvMF_2005 (DvMF_2003): Altronate hydrolase (EC 4.2.1.7)
Operon DvMF_2006-DvMF_2005
  Site: GTCTTGCATAAGACATCATAC at -57 (score 6.3)
  DvMF_2006: D-galactarate dehydratase/altronate hydrolase-like protein
  DvMF_2005: Altronate hydrolase (EC 4.2.1.7)
Operon DvMF_1994
  Site: ATCTTATATTTTTTGCAAGAC at -65 (score 5.4)
  DvMF_1994: transcriptional regulator, GntR family
